Compound: (2R)-3-Sulfolactate
KEGG compound C11537
Also called: (R)-3-Sulfolactate

Properties:
- Formula: C3H6O6S
- Exact mass: 169.9885
- Mol weight: 170.14

Reactions:
- (2R)-O-Phospho-3-sulfolactate + H2O <=> (2R)-3-Sulfolactate + Orthophosphate (R05789, EC 3.1.3.71)
- (2R)-3-Sulfolactate + NAD+ <=> 3-Sulfopyruvate + NADH + H+ (R07136, EC 1.1.1.337, 1.1.1.37)
- (2R)-3-Sulfolactate + NADP+ <=> 3-Sulfopyruvate + NADPH + H+ (R07137, EC 1.1.1.338)
- (2R)-3-Sulfolactate <=> Pyruvate + HSO3- (R07633, EC 4.4.1.24)
- (R)-2,3-Dihydroxypropane-1-sulfonate + 2 NAD+ + H2O <=> (2R)-3-Sulfolactate + 2 NADH + 2 H+ (R09545, EC 1.1.1.308)

Pathways:
- Cysteine and methionine metabolism (map00270)
- Sulfoquinovose metabolism (map00566)
- Methane metabolism (map00680)
- Metabolic pathways (map01100)
- Microbial metabolism in diverse environments (map01120)
- Biosynthesis of cofactors (map01240)

Modules:
- Coenzyme M biosynthesis (M00358)

Cross-references:
- PubChem: 13704
- ChEBI: 48291
- PDB-CCD: 3SL[PDBj]
- J-GLOBAL: J2.774.884H
